MNXR171597: reaction in the MetaNetX namespace

Reaction: reduced [NADPH--hemoprotein reductase] (MNXM1090405) + (-)-tabersonine (MNXM728250) + O2 (MNXM735438) = oxidized [NADPH--hemoprotein reductase] (MNXM1090406) + (-)-(R)-19-hydroxytabersonine (MNXM747700) + H2O (WATER)
Not balanced or not checked.
Compounds:
- reduced [NADPH--hemoprotein reductase] (MNXM1090405; rheaG:11964)
- (-)-tabersonine (MNXM728250; chebi:57893), C21H25N2O2, charge 1, SMILES CC[C@]12C=CC[NH+]3CC[C@@]4(C5=CC=CC=C5NC4=C(C(=O)OC)C1)[C@@H]32
- O2 (MNXM735438; chebi:15379), O2, charge 0, SMILES O=O
- oxidized [NADPH--hemoprotein reductase] (MNXM1090406; rheaG:11965)
- (-)-(R)-19-hydroxytabersonine (MNXM747700; chebi:144372), C21H25N2O3, charge 1, SMILES COC(=O)C1=C2NC3=C(C=CC=C3)[C@@]23CC[NH+]2CC=C[C@@]([C@@H](C)O)(C1)[C@H]23
- H2O (WATER; mnx:WATER), H2O, charge 0, SMILES [H]O[H]

The same reaction in each source database:
- Rhea 61044: (-)-tabersonine + reduced [NADPH--hemoprotein reductase] + O2 = (-)-(R)-19-hydroxytabersonine + oxidized [NADPH--hemoprotein reductase] + H2O + H(+)
